One subsystem of iCstr1115FB23 (BioModels MODEL2304270002), a genome-scale metabolic model of Corynebacterium striatum: 8 reactions and 8 genes.

reaction | equation | compartment | EC | gene rule | PMID
Beta-fructofuranosidase | H2O + Sucrose 6-phosphate → D-Fructose + D-Glucose 6-phosphate | default | 3.2.1.26 | I6I72_RS04785 | -
Glucose-6-phosphate phosphatase | D-Glucose 6-phosphate + H2O → D-Glucose + Phosphate | default | 3.1.3.58, 3.1.3.9 | ppgK | -
Hexokinase (D-glucose:ATP) | ATP + D-Glucose → ADP + D-Glucose 6-phosphate + H+ | default | 2.7.1.1, 2.7.1.2 | I6I72_RS11560 or ppgK | -
Phosphoglucomutase | D-Glucose 1-phosphate ⇌ D-Glucose 6-phosphate | default | 5.4.2.2, 5.4.2.5, 5.4.2.8 | pgm or I6I72_RS00485 | -
Trehalose-phosphatase | H2O + Alpha,alpha'-Trehalose 6-phosphate → Phosphate + Trehalose | default | 3.1.3.12 | otsB | -
ADPglucose diphosphatase | ADPglucose + H2O → AMP + D-Glucose 1-phosphate + 2 H+ | default | 3.6.1.13, 3.6.1.21, 3.6.1.9 | - | -
UTP-glucose-1-phosphate uridylyltransferase (irreversible) | D-Glucose 1-phosphate + H+ + UTP → Diphosphate + UDPglucose | default | 2.7.7.64, 2.7.7.9 | I6I72_RS02635 | -
Glucose-1-phosphate adenylyltransferase | ATP + D-Glucose 1-phosphate + H+ → ADPglucose + Diphosphate | default | 2.7.7.27 | glgC | -

Subsystem: Starch and sucrose metabolism